MNXR97137: 7 8 Diaminononanoate reversible transport via proton symport

Reaction: PMF [side 1] + (7R,8S)-7,8-diammoniononanoate [side 1] = PMF [side 2] + (7R,8S)-7,8-diammoniononanoate [side 2]
Mass and charge balanced. Transport between compartments.
Compounds:
- PMF (MNXM01; mnx:PMF), H, charge 1, SMILES [H+]
- (7R,8S)-7,8-diammoniononanoate (MNXM1140; chebi:149469), C9H21N2O2, charge 1, SMILES C[C@H]([NH3+])[C@H]([NH3+])CCCCCC(=O)[O-]

The same reaction in each source database:
- BiGG DANNt2 (7 8 Diaminononanoate reversible transport via proton symport): 7,8-Diaminononanoate [cytosol] + H+ [cytosol] = H+ [extracellular] + 7,8-Diaminononanoate [extracellular]
- ModelSEED rxn09689 (Transport of 7,8-diaminononanoate, extracellular; 7,8-Diaminononanoate reversible transport via proton symport; Transport of 7,8-diaminononanoate; U223): H+ [outside] + 7-8-Diaminononanoate [outside] = H+ [inside] + 7-8-Diaminononanoate [inside]
